Reaction: NAD+ + Prephenate <-> NADH + H+ + CO2 + 3-(4-Hydroxyphenyl)pyruvate (SABIO-RK)

Escherichia coli: prephenate dehydrogenase (EC 1.3.1.12).
  - NAD+ + Prephenate => H+ + CO2 + 3-(4-Hydroxyphenyl)pyruvate + NADH; rate law Michaelis-Menten; recombinant; pH 7.2, 30 °C; kcat 27 ± 1 s^-1, kcat/Km(Prephenate) 6.2e+05 M^-1 s^-1, Km(Prephenate) 4.4e-05 ± 8e-06 M
  - Prephenate + NAD+ => CO2 + 3-(4-Hydroxyphenyl)pyruvate + NADH + H+; rate law Michaelis-Menten; recombinant; pH 7.2, 30 °C; kcat 27 ± 0.7 s^-1, kcat/Km(NAD+) 2.6e+05 M^-1 s^-1, Km(NAD+) 0.000102 ± 1.1e-05 M
  - NAD+ + Prephenate => CO2 + H+ + NADH + 3-(4-Hydroxyphenyl)pyruvate; rate law Michaelis-Menten (pH-dependent); recombinant; pH 5.5, 30 °C; kcat 80 ± 4 s^-1, pKa 6.7 ± 0.04, pKa 8.72 ± 0.1, kcat/Km(Prephenate) 1.46e+06 ± 1.6e+05 M^-1 s^-1, pH 5.5 to 9.5, pKa 6.29 ± 0.07
Pseudomonas aeruginosa: prephenate dehydrogenase (EC 1.3.1.12). Source: Dual enzymatic routes to L-tyrosine and L-phenylalanine via pretyrosine in Pseudomonas aeruginosa (PMID 407230).
  - NAD+ + Prephenate => NADH + CO2 + 3-(4-Hydroxyphenyl)pyruvate + H+; inhibited by L-Tyrosine; rate law Competitive inhibition; pH 7.9; concentration(NAD+) 0.0005 M, concentration(Prephenate) 0.0005 M, Ki(L-Tyrosine) 3.5e-05 M